Participants:
- melianol: CHEBI:231451; formula C30H48O4, charge 0; SMILES CC1(C)O[C@H]1[C@H]1C[C@@H]([C@@H]2CC[C@]3(C)C4=CC[C@H]5C(C)(C)[C@@H](O)CC[C@]5(C)[C@H]4CC[C@@]23C)C(O)O1
- reduced [NADPH--hemoprotein reductase]: GENERIC:11964; reactive part FMNH2 (CHEBI:57618)
- O2 [dioxygen]: CHEBI:15379; formula O2, charge 0; SMILES O=O
- 7,8-epoxymelianol: CHEBI:231452; formula C30H48O5, charge 0; SMILES CC1(C)O[C@H]1[C@H]1C[C@@H]([C@@H]2CC[C@]3(C)[C@@]45O[C@@H]4C[C@H]4C(C)(C)[C@@H](O)CC[C@]4(C)[C@H]5CC[C@@]23C)C(O)O1
- oxidized [NADPH--hemoprotein reductase]: GENERIC:11965; reactive part FMN (CHEBI:58210)
- H2O [water]: CHEBI:15377; formula H2O, charge 0; SMILES O
- H(+) [hydron]: CHEBI:15378; formula H, charge 1; SMILES [H+]
Reaction SMILES (left to right): [H][C@]12CC[C@@]3(C)[C@]([H])([C@@H]4C[C@H]([C@@H]5OC5(C)C)OC4O)CC[C@]3(C)C1=CC[C@@]1([H])C(C)(C)[C@@H](O)CC[C@]21C.CC1=C(C)C=C2C(=C1)NC1=C(NC(=O)NC1=O)N2C[C@H](O)[C@H](O)[C@H](O)COP(=O)([O-])[O-].O=O>>[H][C@]12CC[C@]3(C)[C@](C)(CC[C@@]3([H])[C@@H]3C[C@H]([C@@H]4OC4(C)C)OC3O)[C@]13O[C@@H]3C[C@@]1([H])C(C)(C)[C@@H](O)CC[C@]21C.CC1=C(C)C=C2C(=C1)/N=C1/C(=O)[N-]C(=O)N=C1N2C[C@H](O)[C@H](O)[C@H](O)COP(=O)([O-])[O-].[H]O[H].[H+]
Status: approved, chemically balanced.

Enzymes curated in Swiss-Prot (3 proteins, 3 organisms):
- Ailanthus altissima (Tree-of-heaven) (Toxicodendron altissimum): CYP88A154, 7,8-epoxymelianol synthase CYP88A154 (A0A9Y1LLN2; physiological direction left-to-right; experimental; PMID:36821810)
- Citrus sinensis (Sweet orange) (Citrus aurantium var. sinensis): CYP88A51, 7,8-epoxymelianol synthase CYP88A51 (A0A067E1K2; physiological direction left-to-right; experimental; PMID:36701471)
- Melia azedarach (Chinaberry tree): CYP88A108, 7,8-epoxymelianol synthase CYP88A108 (A0A5B8ND22; physiological direction left-to-right; experimental; PMID:36701471)

Literature: PMID:36821810, PMID:36701471

These participants make up RHEA:80291: melianol + reduced [NADPH--hemoprotein reductase] + O2 = 7,8-epoxymelianol + oxidized [NADPH--hemoprotein reductase] + H2O + H(+)
